EHBP1 (EH domain binding protein 1)
Signalling relations curated in SPIKE. Organism: Homo sapiens.

Interacts with: PACSIN1 (Y2H) [PMID 20936779]